Text mining of the figure suggests these Homo sapiens genes: PLA2G7, NKAP, FGB, TNF, ANXA13, HPX, A4GALT, GPR119, SERPINA3, LILRA4, RSPO3, ZFP64, ORM1

Caption: Schematic representation of the most significant Ingenuity pathway analysis (IPA) networks from differentially regulated proteins between the hypothyroid and euthyroid states: IPA analysis found the functional interaction networks pathway with the highest score of 28 related to “neurological disease, immunological disease, metabolic disease” showing tumour necrosis factor (TNF) and IL-6 as central nodes that were dysregulated in hypothyroidism. Nodes in green and red correspond to down and up regulated proteins respectively. Colourless nodes were proposed by IPA and suggest potential targets functionally coordinated with the differential proteins. Solid lines indicate direct molecular interactions and dashed lines represent indirect relationships.
Paper: Differences in the Plasma Proteome of Patients with Hypothyroidism before and after Thyroid Hormone Replacement: A Proteomic Analysis. Assim A. Alfadda, et al. Int J Mol Sci. 2018 Jan;19(1):88. PMC5796038, F3
Pathway figure: Differences in the Plasma Proteome of Patients with Hypothyroidism before and after Thyroid Hormone Replacement: A Proteomic Analysis.
